10 reactions in ModelSEED biochemistry, ordered through shared intermediates.

1. rxn00611 | sn-Glycerol-3-phosphate:NAD+ 2-oxidoreductase | NAD + Glycerol-3-phosphate <=> NADH + H+ + Glycerone-phosphate | EC 1.1.1.8, 1.1.1.94; dG'0 5.6 +/- 1.0 kcal/mol (openTECR)
2. rxn00612 | sn-Glycerol-3-phosphate:NADP+ 2-oxidoreductase | NADP + Glycerol-3-phosphate <=> NADPH + H+ + Glycerone-phosphate | EC 1.1.1.94; dG'0 5.5 +/- 1.5 kcal/mol (dGPredictor)
3. rxn00695 | ATP:alpha-D-glucose-1-phosphate adenylyltransferase | ATP + H+ + Glucose-1-phosphate <=> PPi + ADPglucose | EC 2.7.7.27; dG'0 -0.1 +/- 0.0 kcal/mol (openTECR)
4. rxn03635 | ADP-glucose:sn-glycerol-3-phosphate 2-b-D-glucosyltransferase | Glycerol-3-phosphate + ADPglucose <=> ADP + H+ + 2-(beta-D-Glucosyl)-sn-glycerol 3-phosphate | EC 2.4.1.213; dG'0 1.1 +/- 0.8 kcal/mol (eQuilibrator)
5. rxn04038 | 2-(beta-D-glucosyl)-sn-glycerol-3-phosphate phosphohydrolase | H2O + 2-(beta-D-Glucosyl)-sn-glycerol 3-phosphate => Phosphate + 2-(beta-D-Glucosyl)-sn-glycerol | EC 3.1.3.69; dG'0 -3.7 +/- 0.3 kcal/mol (eQuilibrator)
6. rxn00704 | alpha-D-Glucose 1-phosphate 1,6-phosphomutase | Glucose-1-phosphate <=> D-glucose-6-phosphate | EC 5.4.2.2, 5.4.2.5; dG'0 -1.7 +/- 0.6 kcal/mol (openTECR)
7. rxn19848 | glycerol phosphate dehydrogenase (nicotinamide adenine dinucleotide (phosphate)) | Glycerol-3-phosphate + NAD-P-OR-NOP <=> H+ + Glycerone-phosphate + NADH-P-OR-NOP | EC 1.1.1.94
8. rxn20583 | phosphoglucose mutase | Glucose-1-phosphate <=> alpha-D-Glucose 6-phosphate | EC 5.4.2.2; dG'0 -1.7 +/- 0.6 kcal/mol (openTECR)
9. rxn41581 | unnamed reaction | Glycerol-3-phosphate + ADPglucose <=> ADP + H+ + 2-O-(alpha-D-glucopyranosyl)-sn-glycerol 3-phosphate | EC 2.4.1.213; dG'0 1.1 +/- 0.8 kcal/mol (eQuilibrator)
10. rxn46020 | unnamed reaction | H2O + 2-O-(alpha-D-glucopyranosyl)-sn-glycerol 3-phosphate => Phosphate + 2-(alpha-D-glucopyranosyl)glycerol | EC 3.1.3.69; dG'0 -3.7 +/- 0.3 kcal/mol (eQuilibrator)

These steps belong to the MetaCyc pathway glucosylglycerol biosynthesis.
Classes: Glycolipid Biosynthesis; Fatty Acid and Lipid Biosynthesis